Class: ion channel

Ligands:
Endogenous: Ca2+ (inhibitor, non-selective; human; blocked by raising external Ca2+)
Approved drug: flufenamic acid (inhibitor, non-selective; human)
carbenoxolone (inhibitor, non-selective; human)
octanol (inhibitor, non-selective; human)

Target: Cx26
Family: Connexins and Pannexins
Genes: human GJB2; mouse Gjb2; rat Gjb2